Pathway figure: Hypoxia as a Modulator of Inflammation and Immune Response in Cancer
Paper: Hypoxia as a Modulator of Inflammation and Immune Response in Cancer. Rosa A. Castillo-Rodríguez, et al. Cancers (Basel). 2022 May;14(9):2291. PMC9099524, F3

Caption: Canonical and non-canonical pathway of NF-κB. On the (left), p50/p65 subunits are inhibited by IκBs; however, when the pathway is activated, IκBs are phosphorylated by the IKK complex integrated by IKKα, IKKβ, and IKKγ and sent to degradation. Then, the p50/p65 are released and translocated in the nucleus to activate the transcription of the target genes. On the (right), in the non-canonical pathway, RelB is sequestered by p100. When the pathway is activated, IKKα phosphorylates and sends p100 to degradation. Then, RelB is released and forms a dimer with p52, which is translocated to the nucleus. Abbreviations: IκB kinase complex (IKK); Transforming growth factor-β–activated kinase 1 (TAK); NF-κB-Inducing Kinase (NIK).
